Organism: Mus musculus
Assembly: Homodimer

Components:
Pkm (Pyruvate kinase PKM, UniProt P52480-1), 2 copies

Disease: Enhances sustained cell proliferation resulting in tumour growth.
EC: 2.7.10.2, 2.7.11.1
Rhea reactions: RHEA:10596, RHEA:46608
Evidence: biological system reconstruction evidence based on inference from background scientific knowledge used in manual assertion (ECO:0005547)
References: PMID 24508027

Complex: PKM2 pyruvate kinase complex (dimer)
Complex Portal accession: CPX-3060
Also called: KPYM protein kinase complex

A protein kinase promoting aerobic glycolysis under glucose starvation conditions when it switches from the highly active tetrameric pyruvate kinase (CPX-3058) to the less active dimeric protein kinase. Regulates gene expression and cell proliferation by binding transcription factors such as Histone pThr12-H3, Oct-4 (P20263), Stat3 (P42227), pTyr333-β-catenin (Q02248). Often, but not always, phosphorylates the transcription factor using beta-d-fructofuranose 1,6-bisphosphate (CHEBI:28013) as phosphate donor. Nuclear translocation is induced by PIAS3-mediated sumoylation and ERK2-mediated phosphorylation on Ser-37. Redirects glucose-derived carbons towards biosynthesis indirectly supporting the Warburg effect by regulating gene expression in the nucleus. This switch is tightly controlled by oncogenes, tumor suppressors and growth signals and affected by post-translational modifications of PKM2. Important allosteric affectors for the dimeric state are human papilloma virus E7, promyelocytic leukemia (PML, Q60953), EGFR-mediated-pY46-MUC1-C (Q02496), phosphor-tyrosine proteins and SAICAR (succinyl-5-aminoimidazole-4-carboxamide-1-ribose-50-phosphate). The protein kinase activity is inhibited by the presence of ADP (CHEBI:16761) and the PKM2 activator beta-d-fructofuranose 1,6-bisphosphate (CHEBI:28013) in which case PKM2 reverts to pyruvate kinase activity. When bound to SAICAR it most likely forms a heterodimer but may retain its function as pyruvate kinase.

Gene Ontology: protein kinase activity (GO:0004672); PKM2 protein kinase complex (GO:1990360)